Organism: Homo sapiens

Regulation collected from pathway and interaction resources:
Binding partners, no direction known: PPP1R26 [HPRD, IntAct, Lit-BM-17, SPIKE; PMID 16053918, 17145710]

Intercellular roles and location: intracellular, transmembrane

Target: UTP20
Identifier: O75691
Protein name: Small subunit processome component 20 homolog